ERGIC3 (ERGIC and golgi 3)
Homo sapiens, PhosphoSitePlus regulatory sites

Protein type: Membrane protein, integral; Membrane protein, multi-pass; Motility/polarity/chemotaxis; Vesicle
UniProt: Q9Y282

Modified sites with a known effect (2):
- K6 ubiquitylation: __MEALGkLKQFDAY | function: protein degradation | note: trafficking and secretion of alpha1-antitrypsin and haptoglobin | PMID 31142615
- K8 ubiquitylation: MEALGKLkQFDAYPK | domain ERGIC_N | function: protein degradation | note: trafficking and secretion of alpha1-antitrypsin and haptoglobin | PMID 31142615
